Rarres1, retinoic acid receptor responder (tazarotene induced) 1 (Macaca mulatta)
============================================================

Lipid-related gene in the LIPID MAPS Proteome Database (LMP013324). Gene ID 310486. UniProt Q58NB7.

Alternate names: retinoic acid receptor responder protein 1; tazarotene-induced protein 1;
Map Location: 2q31